Endonuclease 8 (nei, b0714, UniProt P50465)

Organism: Escherichia coli K-12 MG1655
EC: 3.2.2.-, 4.2.99.18
General function: nucleotide-excision repair
Specific function: Involved in base excision repair of DNA damaged by oxidation or by mutagenic agents. Acts as DNA glycosylase that recognizes and removes damaged bases. Has a preference for oxidized pyrimidines, such as thymine glycol, 5,6-dihydrouracil and 5,6-dihydrothymine. Acts on DNA bubble and 3'-fork structures, suggesting a role in replication-associated DNA repair. Has AP (apurinic/apyrimidinic) lyase activity and introduces nicks in the DNA strand. Cleaves the DNA backbone by beta-delta elimination to generate a single-strand break at the site of the removed base with both 3'- and 5'-phosphates.

Gene Ontology
Function: base-excision repair; damaged DNA binding; DNA-(apurinic or apyrimidinic site) lyase activity; nucleotide-excision repair; oxidized pyrimidine nucleobase lesion DNA N-glycosylase activity; zinc ion binding